Transcription factor: TCFL5 (transcription factor like 5)
Species: Homo sapiens
Database: OmniPath curated transcription factor targets

Targets, with the resources that list them (1):
- CD2 (CD2 molecule): CollecTRI, DoRothEA, DoRothEA-A, GOA, HTRI, HTRIdb, TRRUST; PMID 12923186
